# Kynurenine
KEGG compound C01718
Also called: 3-Anthraniloylalanine

[Properties]
* Formula: C10H12N2O3
* Exact mass: 208.0848
* Mol weight: 208.21

[Cross-references]
* CAS: 343-65-7
* PubChem: 4855
* NIKKAJI: J5.688J
